S-sulfosulfanyl-L-cysteinyl-[SoxY protein] (cpd42664) in ModelSEED biochemistry

Formed in:
- 3 H2O + S-disulfanyl-L-cysteinyl-[SoxY protein] + 6 Fe(III)-[cytochrome c] <=> 7 H+ + 6 Fe(II)-[cytochrome c] + S-sulfosulfanyl-L-cysteinyl-[SoxY protein] (rxn49112)
- H2S2O3 + 2 Fe(III)-[cytochrome c] + L-cysteinyl-[SoxY protein] <=> 2 H+ + 2 Fe(II)-[cytochrome c] + S-sulfosulfanyl-L-cysteinyl-[SoxY protein] (rxn54144)
Consumed in:
- H2O + S-sulfosulfanyl-L-cysteinyl-[SoxY protein] <=> Sulfate + H+ + S-sulfanyl-L-cysteinyl-[SoxY protein] (rxn52586)